Organism: Homo sapiens
Type: transporter
Location: Nucleus; Cytoplasm
General function: Involved in binding
Specific function: Transports retinoic acid to the nucleus. Regulates the access of retinoic acid to the nuclear retinoic acid receptors
Domains: Lipocalin (PF00061)

## Associated metabolites
all-trans-Retinoic acid

## Gene Ontology
Function: transporter activity; lipid binding; binding
Process: establishment of localization; transport

## References
PMID 14702039, PMID 15489334, PMID 16710414, PMID 1309505, PMID 1654334, PMID 11909957, PMID 1334086, PMID 15866176, PMID 7704533, PMID 9600845, PMID 10531482, PMID 9737849, PMID 9737883, PMID 16979656, PMID 17447762

Protein: Cellular retinoic acid-binding protein 2 (gene CRABP2, UniProt P29373, HMDBP01927, locus 1q21.3); also called CRABP-II, Cellular retinoic acid-binding protein II